LIPF (Homo sapiens): relations recorded in Recon X
Pathway Commons derived these pairs by rule from the database's reactions. Any PMIDs belong to those reactions, and may not test the pair.

LIPF catalyses a step that precedes the step catalysed by SLC27A4 [PMID 9, 2009, 1379598, 1783385, 2753032, 3304425 and 4 more].
LIPF controls consumption of triglyceride [PMID 1379598, 1783385, 2066663, 2318975, 2753032, 3304425 and 9 more].
LIPF controls production of diglyceride [PMID 1379598, 1783385, 2066663, 2318975, 2753032, 3304425 and 8 more].